The cholesterol biosynthetic pathway in animal cells
Hypoxia-inducible factor 1α activates insulin-induced gene 2 (Insig-2) transcription for degradation of 3-hydroxy-3-methylglutaryl (HMG)-CoA reductase in the liver. Seonghwan Hwang, et al. J Biol Chem. 2017 Jun 2;292(22):9382-9393. PMC5454117, F1

The cholesterol biosynthetic pathway in animal cells. The schematic of the cholesterol biosynthetic pathway is based on recent flux studies by Mitsche et al. (). Reactions that require molecular oxygen are highlighted in red.
